EC 5.4.99.28: tRNA pseudouridine32 synthase (BRENDA)
Reaction: tRNA uridine32 = tRNA pseudouridine32
Class: Isomerases > Intramolecular transferases > Transferring other groups
Synonyms: pseudouridine synthase RluA, Pus9, Rib2/Pus8p, RluA, tRNA:Psi32-synthase

Protein in Escherichia coli: rluA (P0AA37) [Ramamurthy 1999, Hamilton 2006, Hoang 2006, Spedaliere 2000, Raychaudhuri 1999, Wrzesinski 1995]
Reaction and mechanism in Escherichia coli: tRNA uridine32 = tRNA pseudouridine32 (RluA does not require thiol(ate) groups to effect catalysis) [Ramamurthy 1999]; tRNA uridine32 = tRNA pseudouridine32 (mechanistic investigations) [Hamilton 2006]; tRNA uridine32 = tRNA pseudouridine32 (RluA recognizes its substrates indirectly by probing RNA loops for their ability to adopt the reorganized fold) [Hoang 2006]
Natural substrates and products in Escherichia coli: tRNA uridine32 -> tRNA pseudouridine32 (RluA is the only synthase for formation of pseudouridine746 in 23S tRNA) [Raychaudhuri 1999]; tRNA uridine32 -> tRNA pseudouridine32 [Wrzesinski 1995]
Substrates and products in Escherichia coli: tRNA uridine32 -> tRNA pseudouridine32 (substrate: Escherichia coli tRNAPhe) [Ramamurthy 1999]; tRNA uridine32 -> tRNA pseudouridine32 (stem-loop RNAs are good substrates for RluA) [Hamilton 2006]; tRNA uridine32 -> tRNA pseudouridine32 [Spedaliere 2000, Raychaudhuri 1999]; tRNA uridine32 -> tRNA pseudouridine32 (substrate tRNAPhe. The enzyme is also responsible for the formation of pseudouridine746 in 23S rRNA) [Wrzesinski 1995]
KM in Escherichia coli: 0.000108 mM for tRNA uridine32 (pH 7.5, 37°C, substrate: Escherichia coli tRNAPhe. wild-type enzyme) [Ramamurthy 1999]; 0.000157 mM for tRNA uridine32 (pH 7.5, 37°C, substrate: Escherichia coli tRNAPhe, mutant enzyme C117A/C128A) [Ramamurthy 1999]; 0.00016 mM for tRNA uridine32 (pH 7.5, 37°C, substrate: Escherichia coli tRNAPhe, mutant enzyme C128A) [Ramamurthy 1999]; 0.00042 mM for tRNA uridine32 (pH 7.5, 37°C, substrate: Escherichia coli tRNAPhe, mutant enzyme C117A) [Ramamurthy 1999]; 0.000308 mM for tRNA uridine32 (pH 7.5, 37°C, anticodon stem-loop of Escherichia coli tRNAPhe (17-mer)) [Hamilton 2006]; 0.000108 mM for tRNA uridine32 (pH 7.5, 37°C, Escherichia coli tRNAPhe, wild-type enzyme) [Spedaliere 2000]; 0.000318 mM for tRNA uridine32 (pH 7.5, 37°C, Escherichia coli tRNAPhe, mutant enzyme P29G) [Spedaliere 2000]; 0.000455 mM for tRNA uridine32 (pH 7.5, 37°C, Escherichia coli tRNAPhe, mutant enzyme P29L) [Spedaliere 2000]
kcat in Escherichia coli: 0.07 s-1 for tRNA uridine32 (pH 7.5, 37°C, substrate: Escherichia coli tRNAPhe, mutant enzyme C117A) [Ramamurthy 1999]; 0.074 s-1 for tRNA uridine32 (pH 7.5, 37°C, substrate: Escherichia coli tRNAPhe, mutant enzyme C117A/C128A) [Ramamurthy 1999]; 0.099 s-1 for tRNA uridine32 (pH 7.5, 37°C, substrate: Escherichia coli tRNAPhe. wild-type enzyme) [Ramamurthy 1999]; 0.15 s-1 for tRNA uridine32 (pH 7.5, 37°C, substrate: Escherichia coli tRNAPhe, mutant enzyme C128A) [Ramamurthy 1999]; 0.068 s-1 for tRNA uridine32 (pH 7.5, 37°C, anticodon stem-loop of Escherichia coli tRNAPhe (17-mer)) [Hamilton 2006]; 0.051 s-1 for tRNA uridine32 (pH 7.5, 37°C, Escherichia coli tRNAPhe, mutant enzyme P29L) [Spedaliere 2000]; 0.061 s-1 for tRNA uridine32 (pH 7.5, 37°C, Escherichia coli tRNAPhe, mutant enzyme P29G) [Spedaliere 2000]; 0.099 s-1 for tRNA uridine32 (pH 7.5, 37°C, Escherichia coli tRNAPhe, wild-type enzyme) [Spedaliere 2000]
kcat/KM in Escherichia coli: 166.7 mM-1 s-1 for tRNA uridine32 (pH 7.5, 37°C, substrate: Escherichia coli tRNAPhe, mutant enzyme C117A) [Ramamurthy 1999]; 471.3 mM-1 s-1 for tRNA uridine32 (pH 7.5, 37°C, substrate: Escherichia coli tRNAPhe, mutant enzyme C117A/C128A) [Ramamurthy 1999]; 916.7 mM-1 s-1 for tRNA uridine32 (pH 7.5, 37°C, substrate: Escherichia coli tRNAPhe. wild-type enzyme) [Ramamurthy 1999]; 937.5 mM-1 s-1 for tRNA uridine32 (pH 7.5, 37°C, substrate: Escherichia coli tRNAPhe, mutant enzyme C128A) [Ramamurthy 1999]; 220 mM-1 s-1 for tRNA uridine32 (pH 7.5, 37°C, anticodon stem-loop of Escherichia coli tRNAPhe (17-mer)) [Hamilton 2006]; 112.1 mM-1 s-1 for tRNA uridine32 (pH 7.5, 37°C, Escherichia coli tRNAPhe, mutant enzyme P29L) [Spedaliere 2000]; 191.8 mM-1 s-1 for tRNA uridine32 (pH 7.5, 37°C, Escherichia coli tRNAPhe, mutant enzyme P29G) [Spedaliere 2000]; 916.7 mM-1 s-1 for tRNA uridine32 (pH 7.5, 37°C, Escherichia coli tRNAPhe, wild-type enzyme) [Spedaliere 2000]
Function in Escherichia coli: malfunction (the rluA deletion mutant fails to form either 23S RNA pseudouridine746 or tRNA pseudouridine32. Replacement of rluA in trans on a rescue plasmid restores both pseudouridines. There is no difference in exponential growth rate between wild-type and MG1655(rluA-) either in rich or minimal medium at 24, 37, or 42°C, but when both strains are grown together, a strong selection against the deletion strain is observed) [Raychaudhuri 1999]
Variants in Escherichia coli: C117A (kcat is 1.4fold lower than wild-type value, KM is 3.9fold higher than wild-type value) [Ramamurthy 1999]; C117A/A128A (kcat is 1.3fold lower than wild-type value, KM is 1.5fold higher than wild-type value) [Ramamurthy 1999]; C128A (kcat is 1.5fold higher than wild-type value, KM is 1.5fold higher than wild-type value) [Ramamurthy 1999]; substitution of cysteine for amino acids with nonnucleophilic side chains does not significantly alter the catalytic activity [Ramamurthy 1999]; P29G (kcat-value is 1.6fold lower than wild-type value. KM-value is 2.9fold higher than wild-type value) [Spedaliere 2000]; P29L (kcat-value is 1.9fold lower than wild-type value. KM-value is 4.2fold higher than wild-type value) [Spedaliere 2000]
Subunits in Escherichia coli: x * 24432, calculated from sequence [Wrzesinski 1995]
Molecular weight in Escherichia coli: 24432 Da (x * 24432, calculated from sequence) [Wrzesinski 1995]
pH optimum in Escherichia coli: 7.5 (assay at) [Ramamurthy 1999, Wrzesinski 1995]
Temperature optimum in Escherichia coli: 37 °C (assay at) [Ramamurthy 1999, Wrzesinski 1995]
Thermal stability in Escherichia coli: 35 °C (Tm-value for mutant enzyme P29L) [Spedaliere 2000]; 38 °C (Tm-value for mutant enzyme P29G is 37.9°C) [Spedaliere 2000]; 45 °C (Tm-value for wild-type enzyme is 44.9°C) [Spedaliere 2000]
Crystal structure in Escherichia coli: vapor diffusion method. 2.05 A resolution structure of RluA bound to a substrate RNA comprising the anticodon stem loop of tRNAPhe reveals that enzyme binding induces a dramatic reorganization of the RNA [Hoang 2006]
Names used in Escherichia coli: RluA [Ramamurthy 1999, Hoang 2006, Raychaudhuri 1999]; pseudouridine synthase RluA [Hamilton 2006]

Protein in Saccharomyces cerevisiae: PUS9 (Q12069), RIB2 (Q12362) [Behm-Ansmant 2004]
Natural substrates and products in Saccharomyces cerevisiae: tRNA uridine32 -> tRNA pseudouridine32 (Rib2/Pus8p acts specifically on cytoplasmic tRNAs, whereas Pus9p modifies the same position mostly in mitochondrial tRNAs) [Behm-Ansmant 2004]
Substrates and products in Saccharomyces cerevisiae: tRNA uridine32 -> tRNA pseudouridine32 [Behm-Ansmant 2004]
Function in Saccharomyces cerevisiae: malfunction (Rib2/Pus8p acts on cytoplasmic tRNAs, whereas Pus9p modifies the same position in mitochondrial tRNAs. The DELTArib2/pus8/DELTApus9, is viable only in the presence of 15 mg/liter riboflavin in the growth medium) [Behm-Ansmant 2004]
Variants in Saccharomyces cerevisiae: D112A (mutant does not pseudouridine32 in formation in cytoplasmic tRNAGly of the DELTArib2/pus8/DELTApus9 strain) [Behm-Ansmant 2004]; Pus9P lacking the 23 N-terminal amino acids is inactive [Behm-Ansmant 2004]
pH optimum in Saccharomyces cerevisiae: 8 (assay at) [Behm-Ansmant 2004]
Cloning in Saccharomyces cerevisiae: expression in Escherichia coli [Behm-Ansmant 2004]; overexpression in Escherichia coli [Behm-Ansmant 2004]
Names used in Saccharomyces cerevisiae: Pus9 [Behm-Ansmant 2004]; Rib2/Pus8p [Behm-Ansmant 2004]; tRNA:Psi32-synthase [Behm-Ansmant 2004]

References:
[Ramamurthy 1999] Ramamurthy, V.; Swann, S.; Spedaliere, C.; Mueller, E. Role of cysteine residues in pseudouridine synhases of different families (1999), Biochemistry, 38, 13106-13111.
[Hamilton 2006] Hamilton, C.S.; Greco, T.M.; Vizthum, C.A.; Ginter, J.M.; Johnston, M.V.; Mueller, E.G. Mechanistic investigations of the pseudouridine synthase RluA using RNA containing 5-fluorouridine (2006), Biochemistry, 45, 12029-12038.
[Hoang 2006] Hoang, C.; Chen, J.; Vizthum, C.A.; Kandel, J.M.; Hamilton, C.S.; Mueller, E.G.; Ferre-DAmare, A.R. Crystal structure of pseudouridine synthase RluA: indirect sequence readout through protein-induced RNA structure (2006), Mol. Cell, 24, 535-545.
[Spedaliere 2000] Spedaliere, C.J.; Hamilton, C.S.; Mueller, E.G. Functional importance of motif I of pseudouridine synthases: mutagenesis of aligned lysine and proline residues (2000), Biochemistry, 39, 9459-9465.
[Raychaudhuri 1999] Raychaudhuri, S.; Niu, L.; Conrad, J.; Lane, B.G.; Ofengand, J. Functional effect of deletion and mutation of the Escherichia coli ribosomal RNA and tRNA pseudouridine synthase RluA (1999), J. Biol. Chem., 274, 18880-18886.
[Wrzesinski 1995] Wrzesinski, J.; Nurse, K.; Bakin, A.; Lane, B.G.; Ofengand, J. A dual-specificity pseudouridine synthase: an Escherichia coli synthase purified and cloned on the basis of its specificity for psi 746 in 23S RNA is also specific for psi 32 in tRNA(phe) (1995), RNA, 1, 437-448.
[Behm-Ansmant 2004] Behm-Ansmant, I.; Grosjean, H.; Massenet, S.; Motorin, Y.; Branlant, C. Pseudouridylation at position 32 of mitochondrial and cytoplasmic tRNAs requires two distinct enzymes in Saccharomyces cerevisiae (2004), J. Biol. Chem., 279, 52998-53006.